MNXR198665: R07903

Reaction: UDP + Tulipanin + H(+) = UDP-beta-L-rhamnose + Mirtillin
Mass and charge balanced.
EC numbers: 2.4.1.-

The same reaction in each source database:
- ModelSEED rxn07693 (R07903): UDP-L-rhamnose + Mirtillin = UDP + Tulipanin
- ModelSEED rxn46568 (delphinidin 3-glucoside rhamnosyltransferase): UDP-L-rhamnose + Mirtillin = UDP + delphinidin 3-rhamnoglucoside
